A drug

Properties:
- Formula: C19H17NO7
- Exact mass: 371.1005
- Mol weight: 371.34

Efficacy:
- Antiallergic

Class:
- Anti-allergic agent
- DG01805  Mediator release inhibitor

Name of this drug: Nedocromil (USAN/INN)
KEGG drug D05129

Classification:
- Anatomical Therapeutic Chemical (ATC) classification > R RESPIRATORY SYSTEM > R01 NASAL PREPARATIONS > R01A DECONGESTANTS AND OTHER NASAL PREPARATIONS FOR TOPICAL USE > R01AC Antiallergic agents, excl. corticosteroids > R01AC07 Nedocromil
- Anatomical Therapeutic Chemical (ATC) classification > R RESPIRATORY SYSTEM > R03 DRUGS FOR OBSTRUCTIVE AIRWAY DISEASES > R03B OTHER DRUGS FOR OBSTRUCTIVE AIRWAY DISEASES, INHALANTS > R03BC Antiallergic agents, excl. corticosteroids > R03BC03 Nedocromil
- Anatomical Therapeutic Chemical (ATC) classification > S SENSORY ORGANS > S01 OPHTHALMOLOGICALS > S01G DECONGESTANTS AND ANTIALLERGICS > S01GX Other antiallergics > S01GX04 Nedocromil
- Drug groups > Anti-allergic agent > DG01805  Mediator release inhibitor > DG01038  Nedocromil

Comment:
- Cromoglicic acid derivative
- Same as: C07255
- ATC code: R01AC07 R03BC03 S01GX04
- Chemical structure group: DG01038
- Product (DG01038): D00527<US>

Cross-references:
- CAS: 69049-73-6
- PubChem: 47206854
- ChEBI: 7492
- LigandBox: D05129
- J-GLOBAL: J32.507D
